Glycan: (Gal)3 (GlcNAc)4 (Man)3 (Neu5Ac)2
KEGG glycan G02662

## Properties
* Mass: 2386.2
* Composition: (Gal)3 (GlcNAc)4 (Man)3 (Neu5Ac)2

## Cross-references
* CCSD
* GlyTouCan: G95639RD
* JCGGDB: JCGG-STR009648
